HAPLN1 (hyaluronan and proteoglycan link protein 1)
Signalling relations curated in SPIKE. Organism: Homo sapiens.

- Upstream: SOX9 regulates (effect not stated) HAPLN1 by transcription regulation [Kou 2004, PMID 15456769]